# HERC6
Type: protein
Organism: Homo sapiens
Identifier: Q8IVU3
Protein name: Probable E3 ISG15--protein ligase HERC6

Curated causal relations that act on it:
1. Ub:E2 (complex: E2 conjugating enzyme, Ubiquitin) up-regulates the activity of HERC6 by ubiquitination.
  Evidence (PMID 34199813; Homo sapiens): The ubiquitination process is mediated sequentially by three classes of enzymes consisting of a Ub-activating enzyme E1, a Ub-conjugating enzyme E2, and a Ub ligase E3. Ub is first activated by E1 in an adenosine 5′-triphosphate (ATP)-dependent manner t